Organism: Aromatoleum aromaticum (strain DSM 19018 / LMG 30748 / EbN1) (Azoarcus sp. (strain EbN1))

Sub-pathway: L-arginine from L-ornithine and carbamoyl phosphate
Step 1 of 3: Ornithine carbamoyltransferase, gene argF (AZOSEA28910), UniProt Q5P0Z8, EC 2.1.3.3
  carbamoyl phosphate + L-ornithine = L-citrulline + phosphate + H(+) [RHEA:19513]
  Location: Cytoplasm
  Function: Reversibly catalyzes the transfer of the carbamoyl group from carbamoyl phosphate (CP) to the N(epsilon) atom of ornithine (ORN) to produce L-citrulline.
  Evidence for the pathway: by sequence model
Step 2 of 3: Argininosuccinate synthase, gene argG (AZOSEA28920), UniProt Q5P0Z7, EC 6.3.4.5
  L-citrulline + L-aspartate + ATP = 2-(N(omega)-L-arginino)succinate + AMP + diphosphate + H(+) [RHEA:10932]
  Location: Cytoplasm
  Evidence for the pathway: by sequence model
Step 3 of 3: Argininosuccinate lyase, gene argH (AZOSEA06160), UniProt Q5P7H3, EC 4.3.2.1
  2-(N(omega)-L-arginino)succinate = fumarate + L-arginine [RHEA:24020]
  Location: Cytoplasm
  Evidence for the pathway: by sequence model

Sub-pathway: L-ornithine and N-acetyl-L-glutamate from L-glutamate and N(2)-acetyl-L-ornithine (cyclic)
Step 1 of 1: Arginine biosynthesis bifunctional protein ArgJ, gene argJ (AZOSEA07820), UniProt Q5P706, EC 2.3.1.35, 2.3.1.1
  N(2)-acetyl-L-ornithine + L-glutamate = N-acetyl-L-glutamate + L-ornithine [RHEA:15349]
  L-glutamate + acetyl-CoA = N-acetyl-L-glutamate + CoA + H(+) [RHEA:24292]
  Location: Cytoplasm
  Evidence for the pathway: by sequence model

Sub-pathway: N(2)-acetyl-L-ornithine from L-glutamate
Step 1 of 4: Arginine biosynthesis bifunctional protein ArgJ, gene argJ (AZOSEA07820), UniProt Q5P706, EC 2.3.1.35, 2.3.1.1
  N(2)-acetyl-L-ornithine + L-glutamate = N-acetyl-L-glutamate + L-ornithine [RHEA:15349]
  L-glutamate + acetyl-CoA = N-acetyl-L-glutamate + CoA + H(+) [RHEA:24292]
  Location: Cytoplasm
  Evidence for the pathway: by sequence model
Step 2 of 4: Acetylglutamate kinase, gene argB (AZOSEA24530), UniProt Q5P286, EC 2.7.2.8
  N-acetyl-L-glutamate + ATP = N-acetyl-L-glutamyl 5-phosphate + ADP [RHEA:14629]
  Location: Cytoplasm
  Evidence for the pathway: by sequence model
Step 3 of 4: N-acetyl-gamma-glutamyl-phosphate reductase, gene argC (AZOSEA05000), UniProt Q5P7T9, EC 1.2.1.38
  N-acetyl-L-glutamate 5-semialdehyde + phosphate + NADP(+) = N-acetyl-L-glutamyl 5-phosphate + NADPH + H(+) [RHEA:21588]
  Location: Cytoplasm
  Evidence for the pathway: by sequence model

Pathway: L-arginine biosynthesis (amino-acid biosynthesis) in Aromatoleum aromaticum (strain DSM 19018 / LMG 30748 / EbN1) (Azoarcus sp. (strain EbN1)).
